EC 3.13.1.5: carbon disulfide hydrolase (BRENDA)
MetaCyc pathways: carbon disulfide oxidation I (anaerobic); carbon disulfide oxidation II (aerobic); carbon disulfide oxidation III (metazoa); thiocyanate degradation II

Smeulders, M.J., Barends, T.R.; Pol, A.; Scherer, A.; Zandvoort, M.H.; Udvarhelyi, A.; Khadem, A.F.; Menzel, A.; Hermans, J.; Shoeman, R.L.; Wessels, H.J., van den Heuvel, L.P.; Russ, L.; Schlichting, I.; Jetten, M.S.; Op den Camp, H.J. Evolution of a new enzyme for carbon disulphide conversion by an acidothermophilic archaeon (2011), Nature, 478, 412-416.
Organisms: Acidianus sp., Acidianus sp. A1-3
Protein: a hyperthermophilic strain, which is isolated from the fumarolic, ancient sauna building at the Solfatara volcano Naples, Italy [Acidianus sp., Acidianus sp. A1-3]
Reaction and mechanism: carbon disulfide + 2 H2O = CO2 + 2 hydrogen sulfide (overall reaction) [Acidianus sp.]
Natural substrates and products: carbon disulfide + 2 H2O -> CO2 + 2 hydrogen sulfide (under anaerobic or aerobic conditions, cell extracts of Acidianus A1-3 convert CS2 to H2S, with COS as the intermediate) [Acidianus sp., Acidianus sp. A1-3]
Substrates and products: carbon disulfide + 2 H2O -> CO2 + 2 hydrogen sulfide (carbon disulfide is converted to hydrogen sulfide, with carbonyl sulfide as the intermediate. The carbon disulfide hydrolase converts the intermediate COS with a higher affinity and kcat than for carbon disulfide. The mechanism of the reaction is closely related to that of beta-carbonic anhydrases. However CO2 is not a substrate for carbon disulfide hydrolase. A specificity filter is built into the active site entrance) [Acidianus sp., Acidianus sp. A1-3]; carbonyl sulfide + H2O -> CO2 + hydrogen sulfide (carbon disulfide is converted to hydrogen sulfide, with COS as the intermediate. The carbon disulfide hydrolase converts the intermediate carbonyl sulfide with a higher affinity and kcat than for carbon disulfide) [Acidianus sp., Acidianus sp. A1-3]
Metals and ions: Zn2+ (the active site of native CS2 lyase contains a zinc ion coordinated by Cys35, His88, Cys91 and a solvent molecule) [Acidianus sp.]
KM: 0.081 mM for carbon disulfide (pH and temperature not specified in the publication, mutant enzyme G199stop) [Acidianus sp.]; 0.085 mM for carbon disulfide (pH and temperature not specified in the publication, mutant enzyme F77A) [Acidianus sp.]; 0.13 mM for carbon disulfide (pH and temperature not specified in the publication, wild-type enzyme) [Acidianus sp.]; 0.136 mM for carbon disulfide (pH and temperature not specified in the publication, mutant enzyme F96S) [Acidianus sp.]
kcat: 952 s-1 for carbon disulfide (pH and temperature not specified in the publication) [Acidianus sp.]; 1800 s-1 for carbonyl sulfide (pH and temperature not specified in the publication) [Acidianus sp.]
Variants: F77A (Km-value for carbon disulfide is 1.5fold fold lower than wild-type value, Vmax is 1.4fold higher than wild-type value) [Acidianus sp.]; F96S (Km-value for carbon disulfide is similar to wild-type value, Vmax is 2.4fold higher than wild-type value) [Acidianus sp.]; G199stop (Km-value for carbon disulfide is 1.5fold fold lower than wild-type value, Vmax is 1.2fold higher than wild-type value) [Acidianus sp.]
Subunits: x * 24000, in the CS2 hydrolase two octameric rings form a hexadecamer by interlocking at right angles to each other, forming a catenane structure, MALDI-TOF MS [Acidianus sp.]
Molecular weight: 24000 Da (x * 24000, in the CS2 hydrolase two octameric rings form a hexadecamer by interlocking at right angles to each other, forming a catenane structure, MALDI-TOF MS) [Acidianus sp.]
Crystal structure: hanging-drop vapour diffusion method, crystal structures are determined from heterologously expressed selenomethionine-labelled protein at 2.6 A resolution and native purified protein at 2.4 A resolution [Acidianus sp.]
Names used: carbon disulfide hydrolase (misleading) [Acidianus sp.]; CS2 hydrolase (misleading) [Acidianus sp.]; CS2-converting enzyme [Acidianus sp.]

van Eldijk, M.B.; van Leeuwen, I.; Mikhailov, V.A.; Neijenhuis, L.; Harhangi, H.R.; van Hest, J.C.; Jetten, M.S.; Op den Camp, H.J.; Robinson, C.V.; Mecinovic, J. Evidence that the catenane form of CS2 hydrolase is not an artefact (2013), Chem. Commun. (Camb. ), 49, 7770-7772.
Organisms: Acidianus sp., Acidianus sp. A1-3
Substrates and products: carbon disulfide + 2 H2O -> CO2 + 2 hydrogen sulfide [Acidianus sp., Acidianus sp. A1-3]
Metals and ions: Zn2+ (zinc-dependent enzyme) [Acidianus sp.]
Subunits: hexadecamer (the enzyme exists as a mixture of octameric ring and hexadecameric catenane forms in solution) [Acidianus sp.]; octamer (the enzyme exists as a mixture of octameric ring and hexadecameric catenane forms in solution) [Acidianus sp.]
Names used: CS2 hydrolase [Acidianus sp.]

Smeulders, M.J.; Pol, A.; Zandvoort, M.H.; Jetten, M.S.; Op den Camp, H.J. Diversity and ecophysiology of new isolates of extremely acidophilic CS2-converting Acidithiobacillus strains (2013), Appl. Environ. Microbiol., 79, 6784-6794.
Organisms: Acidithiobacillus caldus, Acidithiobacillus caldus 8584, Acidithiobacillus thiooxidans, Acidithiobacillus thiooxidans 2Bp, Acidithiobacillus thiooxidans BBW1, Acidithiobacillus thiooxidans G8, Acidithiobacillus thiooxidans S1p, Acidithiobacillus thiooxidans Sts 4-3, no activity in Acidithiobacillus albertensis strain DSM 14366, no activity in Acidithiobacillus ferrooxidans strain DSM 14882, no activity in Acidithiobacillus thiooxidans strains DSM504 and DSM14887
Natural substrates and products: carbon disulfide + 2 H2O -> CO2 + 2 hydrogen sulfide [Acidithiobacillus thiooxidans, Acidithiobacillus caldus, Acidithiobacillus thiooxidans S1p, Acidithiobacillus thiooxidans Sts 4-3, Acidithiobacillus thiooxidans 2Bp, Acidithiobacillus caldus 8584, Acidithiobacillus thiooxidans BBW1, Acidithiobacillus thiooxidans G8]
KM: Michaelis-Menten kinetics [Acidithiobacillus thiooxidans]
Expression: down-regulated (CS2 starvation reduces the enzyme activity and H2S production within 24 h, profile overview. The activity can be regained within 4 h after end of starvation) [Acidithiobacillus thiooxidans]
Source tissue: small, smooth, domed colony growth at pH 0.5 up to pH 5.0, optimum at pH 1.0 [Acidithiobacillus thiooxidans]; small, smooth, domed colony growth at pH 0.5 up to pH 6.0, optimum at pH 1.0 [Acidithiobacillus thiooxidans]; white, dry, compact colony growth at pH 1.0-6.0, optimum at pH 2.0 [Acidithiobacillus thiooxidans]; white, dry, spreading colony growth at pH 0.5-3.5, optimum at pH 1.0-1.5 [Acidithiobacillus thiooxidans]; White, dry, spreading colony growth at pH 0.5-6.0, optimum at pH 1.5 [Acidithiobacillus thiooxidans]
pH optimum: 7 (assay at) [Acidithiobacillus thiooxidans]
Names used: CS2 hydrolase [Acidithiobacillus thiooxidans, Acidithiobacillus caldus, no activity in Acidithiobacillus ferrooxidans strain DSM 14882, no activity in Acidithiobacillus albertensis strain DSM 14366, no activity in Acidithiobacillus thiooxidans strains DSM504 and DSM14887]

Van Eldijk, M.; Pieters, B.; Mikhailov, V.; Robinson, C.; Van Hest, J.; Mecinovic, J. Catenane versus ring: do both assemblies of CS2 hydrolase exhibit the same stability and catalytic activity? (2014), Chem. Sci., 5, 2879-2884.
Organisms: Acidianus sp.
Natural substrates and products: carbon disulfide + 2 H2O -> CO2 + 2 hydrogen sulfide
Metals and ions: Zn2+ (required)
Inhibitors (-): inability of the small KCN and CF3SO2NH2 to inhibit CS2 hydrolase
KM: kinetics and thermodynamics, overview; 0.178 mM for carbon disulfide (pH 7.5, 50°C, ring form enzyme); 0.193 mM for carbon disulfide (pH 7.5, 50°C, catenane form enzyme)
kcat: 48 s-1 for carbon disulfide (pH 7.5, 50°C, catenane form enzyme); 72 s-1 for carbon disulfide (pH 7.5, 50°C, ring form enzyme)
kcat/KM: 249 mM-1 s-1 for carbon disulfide (pH 7.5, 50°C, catenane form enzyme); 409 mM-1 s-1 for carbon disulfide (pH 7.5, 50°C, ring form enzyme)
Function: the ring form of CS2 hydrolase possesses higher enzyme efficiency (per monomer) than the catenane form, whereas the catenane form is overall more active (per assembly)
Subunits: the enzyme exists in solution as a mixture of unique hexadecameric catenane and octameric ring forms, multi-angle laser light scattering and native mass spectrometric analyses, overview. Four of the sixteen active sites of the catenane can be partially blocked due to the packed perpendicular arrangement of the two interlocked rings
pH optimum: 7.5 (assay at)
Temperature optimum: 50 °C (assay at)
Names used: CS2 hydrolase